NBL1 (SGD:S000029704)
GO-CAM causal activity model. Organism: Saccharomyces cerevisiae S288C.

Annotated activities:
- NBL1 acts in chromosome segregation [mutant phenotype: PMID 19158380]
- NBL1 has protein-macromolecule adaptor activity [direct assay: PMID 19158380]
Other statements:
- NBL1 (part of chromosome passenger complex) [direct assay: PMID 19158380]